Regulon: PMI3555 regulon
Organism: Proteus mirabilis HI4320
Source: RegPrecise 3
Regulator type: Transcription factor
Size: 5 genes in 2 operons
Method: comparative genomics reconstruction; positions are relative to the first gene's start codon
Regulator family: GntR/Others
Regulator locus tag: PMI3555
Regulog: PMI3555 - Enterobacteriales

Regulated operons:
Operon PMI3555
  Sites: AATTGTTAATCAATA at -381 (score 3.8); GATTGTTGAACAATT at -359 (score 5.5)
  PMI3555: Transcriptional regulator, GntR family
Operon COG1914-COG1540-alhAB-alhC
  Sites: AATTGTTCAACAATC at -146 (score 5.5); TATTGATTAACAATT at -124 (score 3.8)
  COG1914 (PMI3556): Mn2+ and Fe2+ transporters of the NRAMP family
  COG1540 (PMI3557): Uncharacterized proteins, homologs of lactam utilization protein B
  alhAB (PMI3558): Putative allophanate hydrolase 2, subunits 1 and 2 fusion (EC 3.5.1.54)
  alhC (PMI3559): Urea carboxylase (EC 6.3.4.6)
